Galactosylceramide
KEGG compound C02686
Also called: Galactocerebroside; Cerebroside; D-Galactosyl-N-acylsphingosine; D-Galactosylceramide; beta-D-Galactosyl-N-acylsphingosine

## Properties
Formula: C25H46NO8R

## Reactions
UDP-alpha-D-galactose + N-Acylsphingosine <=> UDP + Galactosylceramide (R01500, EC 2.4.1.47)
Galactosylceramide + H2O <=> D-Galactose + N-Acylsphingosine (R03617, EC 3.2.1.46, 3.2.1.62)
Galactosylceramide + UDP-alpha-D-galactose <=> Digalactosylceramide + UDP (R04016, EC 2.4.1.-)
3'-Phosphoadenylyl sulfate + Galactosylceramide <=> Adenosine 3',5'-bisphosphate + Sulfatide (R04017, EC 2.8.2.11)
Galactosylceramide + N-Acetylneuraminate <=> GM4 + H2O (R04018, EC 3.2.1.18)
Digalactosylceramide + H2O <=> Galactosylceramide + D-Galactose (R04019, EC 3.2.1.22)
Sulfatide + H2O <=> Galactosylceramide + Sulfate (R04856, EC 3.1.6.1, 3.1.6.8)
Galactosylceramide + H2O <=> N-Acylsphingosine + beta-D-Galactose (R12970, EC 3.2.1.62)

## Pathways
Sphingolipid metabolism (map00600)
Metabolic pathways (map01100)

## Modules
Sulfoglycolipids biosynthesis, ceramide/1-alkyl-2-acylglycerol => sulfatide/seminolipid (M00067)

## Networks
Sphingolipid degradation (nt06014)

## Classification
Compounds with biological roles > Lipids > Glycolipids > Glycosphingolipids

## Comment
Generic compound in reaction hierarchy
Same as: G11121

## Cross-references
PubChem: 5655
NIKKAJI: J1.883.144I
